Candidate Homo sapiens genes, from OCR of the figure and alias matching: AR, KDR, CTSK, KIT, SRC, LCK, MAPK10, CDK2, TGFBR2, PTPN1, RHEB, PPARG, JAK3, PGR, IL2, CSNK2A1, JAK2, HK1, FGFR1, SOD2, EPHA2, CTSD, CCNA2, PDPK1, SYK, NOS3, PPARD, MAPK14, PLK1, ESR2, HRAS, ESR1, PLAU, HSP90AA1, NOS2, HSPA8, MAPK1, GSK3B, DAPK1, AKT1, GSTP1, AKT2, MMP1, CASP3, XIAP, RXRA, MAPK8, IGF1R, EGFR, TGFBR1, PTGS2, RHOA

Caption: The “Disease target-Pathway” network of Aloin targets against GC. The network is constructed by Cytoscape. The node with red color and diamond-type stands for pathway and the green color and circle stands for genes. The node size represents the size of the degree. Node size is proportional to its degree.
Paper: Integrating Network Pharmacology and Experimental Verification to Explore the Pharmacological Mechanisms of Aloin Against Gastric Cancer. Jia Gao, et al. Drug Des Devel Ther. 2022;16:1947-1961. PMC9232097, F7
Pathway figure: Integrating Network Pharmacology and Experimental Verification to Explore the Pharmacological Mechanisms of Aloin Against Gastric Cancer
